Transcription factor: GATA2 (GATA binding protein 2)
Organism: Homo sapiens
Source: CollecTRI
Content: signed transcription factor to target gene interactions collected from curated and text-mined resources

Activated targets (95):
- TFRC (transferrin receptor): GEREDB; PMID 16867900
- TAC1 (tachykinin precursor 1): GEREDB; PMID 15123623
- PDE9A (phosphodiesterase 9A): Pavlidis2021; PMID 17679089
- FCER1A (Fc epsilon receptor Ia): ExTRI, NTNU curated, Pavlidis2021, TRRUST; PMID 24639354
- IL5 (interleukin 5): CytReg; PMID 17687519, 7791790
- EMCN (endomucin): ExTRI, NTNU curated; PMID 21666600
- ADH1C (alcohol dehydrogenase 1C (class I), gamma polypeptide): GEREDB (sign from the factor's usual mode); PMID 16153155
- CEBPB (CCAAT enhancer binding protein beta): ExTRI, NTNU curated (sign from the factor's usual mode); PMID 23065276
- WT1 (WT1 transcription factor): DoRothEA-A, HTRI, Pavlidis2021, TFactS, TRRUST; PMID 19212333
- NOS3 (nitric oxide synthase 3): ExTRI, NTNU curated, TRRUST; PMID 10713142
- ADH1A (alcohol dehydrogenase 1A (class I), alpha polypeptide): DoRothEA-A, ExTRI, GOA, HTRI, NTNU curated, TRRUST; PMID 16153155
- KIT (KIT proto-oncogene, receptor tyrosine kinase): ExTRI, NTNU curated, Pavlidis2021; PMID 18243117, 20833840, 26660446
- TIPE1 (TNF alpha induced protein 8 like 1): DoRothEA-A; PMID 22951020
- AMOTL1 (angiomotin like 1): DoRothEA-A; PMID 22951020
- LYL1 (LYL1 basic helix-loop-helix family member): DoRothEA-A; PMID 22951020
- CYP19A1 (cytochrome P450 family 19 subfamily A member 1): ExTRI, GEREDB, NTNU curated (sign from the factor's usual mode); PMID 12351690
- VWF (von Willebrand factor): TFactS
- HHEX (hematopoietically expressed homeobox): GEREDB (sign from the factor's usual mode); PMID 15047729
- CEBPA (CCAAT enhancer binding protein alpha): GEREDB (sign from the factor's usual mode); PMID 19620289
- FOXO3 (forkhead box O3): DoRothEA-A; PMID 22951020
- CGA (glycoprotein hormones, alpha polypeptide): ExTRI, NTNU curated; PMID 21533184
- PLSCR2 (phospholipid scramblase 2): DoRothEA-A; PMID 22951020
- TP53 (tumor protein p53): ExTRI, NTNU curated, Pavlidis2021; PMID 22178888
- DPYSL2 (dihydropyrimidinase like 2): TRRUST (sign from the factor's usual mode); PMID 15207709
- MMP2 (matrix metallopeptidase 2): ExTRI, NTNU curated; PMID 14512418
- KLF1 (KLF transcription factor 1): SIGNOR; PMID 8195185
- MS4A2 (membrane spanning 4-domains A2): ExTRI, NTNU curated, Pavlidis2021, TRRUST; PMID 24639354
- VWA5A (von Willebrand factor A domain containing 5A): DoRothEA-A; PMID 22951020
- CDKN1B (cyclin dependent kinase inhibitor 1B): GEREDB (sign from the factor's usual mode); PMID 12393444
- CDX2 (caudal type homeobox 2): ExTRI, NTNU curated; PMID 21606631
- HBE1 (hemoglobin subunit epsilon 1): GEREDB; PMID 11167015
- EDNRB (endothelin receptor type B): GEREDB (sign from the factor's usual mode); PMID 11093771
- CASP3 (caspase 3): ExTRI (sign from the factor's usual mode); PMID 22178888
- SNCA (synuclein alpha): ExTRI, GEREDB, NTNU curated (sign from the factor's usual mode); PMID 18669654, 19864173, 21699982
- HBG1 (hemoglobin subunit gamma 1): GEREDB; PMID 11167015
- KDR (kinase insert domain receptor): GEREDB, GOA; PMID 12799070, 17166922, 19242469, 22499991
- NRP2 (neuropilin 2): ExTRI, NTNU curated (sign from the factor's usual mode); PMID 23892628
- PECAM1 (platelet and endothelial cell adhesion molecule 1): DoRothEA-A, ExTRI, HTRI, NTNU curated, TRRUST; PMID 9028949
- ANGPT2 (angiopoietin 2): ExTRI, NTNU curated, TRRUST (sign from the factor's usual mode); PMID 22792348
- MBP (myelin basic protein): ExTRI, NTNU curated (sign from the factor's usual mode); PMID 9558404
- DIO2 (iodothyronine deiodinase 2): Pavlidis2021; PMID 26571013
- CDKN1A (cyclin dependent kinase inhibitor 1A): GEREDB (sign from the factor's usual mode); PMID 12393444
- HTR5A (5-hydroxytryptamine receptor 5A): DoRothEA-A; PMID 22951020
- GPR146 (G protein-coupled receptor 146): DoRothEA-A; PMID 22951020
- AR (androgen receptor): ExTRI, NTNU curated, TRRUST; PMID 24423874
- SPI1 (Spi-1 proto-oncogene): ExTRI, GEREDB, NTNU curated, SIGNOR, TRRUST (sign from the factor's usual mode); PMID 16254139, 19491391, 19620289, 24583263
- PLCG1 (phospholipase C gamma 1): ExTRI, NTNU curated (sign from the factor's usual mode); PMID 22390417
- GATA2 (GATA binding protein 2): ExTRI, NTNU curated, SIGNOR; PMID 20216212, 27545880
- EDN1 (endothelin 1): ExTRI, NTNU curated; PMID 11278891, 1370462, 21533184, 7623817, 9809984
- ASAH2 (N-acylsphingosine amidohydrolase 2): ExTRI, NTNU curated; PMID 22451680
- FCER1G (Fc epsilon receptor Ig): ExTRI, NTNU curated; PMID 24639354
- AQP2 (aquaporin 2): ExTRI, NTNU curated; PMID 24636993
- CSF2 (colony stimulating factor 2): CytReg; PMID 17283044
- PRKN (parkin RBR E3 ubiquitin protein ligase): ExTRI (sign from the factor's usual mode); PMID 21145502
- CHST2 (carbohydrate sulfotransferase 2): ExTRI, NTNU curated; PMID 18849568
- TAL1 (TAL bHLH transcription factor 1, erythroid differentiation factor): ExTRI, NTNU curated, TFactS; PMID 1396592
- RC3H1 (ring finger and CCCH-type domains 1): ExTRI, NTNU curated; PMID 25062971
- IL4 (interleukin 4): CytReg; PMID 15739164, 21454593
- EGFL7 (EGF like domain multiple 7): ExTRI, GEREDB, NTNU curated (sign from the factor's usual mode); PMID 20808444
- CCRL2 (C-C motif chemokine receptor like 2): DoRothEA-A; PMID 22951020
- CACNA1S (calcium voltage-gated channel subunit alpha1 S): TFactS
- CPA3 (carboxypeptidase A3): TFactS
- MICB (MHC class I polypeptide-related sequence B): Pavlidis2021; PMID 27528231
- CTSH (cathepsin H): DoRothEA-A; PMID 22951020
- IL33R (interleukin 33 receptor): ExTRI, NTNU curated, TRRUST; PMID 22865859
- BHLHA15 (basic helix-loop-helix family member a15): GEREDB (sign from the factor's usual mode); PMID 20610488
- GFI1B (growth factor independent 1B transcriptional repressor): ExTRI, HTRI, NTNU curated (sign from the factor's usual mode); PMID 19522008
- MICA (MHC class I polypeptide-related sequence A): Pavlidis2021; PMID 27528231
- PPP1R15A (protein phosphatase 1 regulatory subunit 15A): DoRothEA-A; PMID 22951020
- GATA1 (GATA binding protein 1): GEREDB, Pavlidis2021, SIGNOR, TFactS, TRRUST; PMID 12432220, 19279013, 21853041, 23071749
- CYP2C9 (cytochrome P450 family 2 subfamily C member 9): Pavlidis2021; PMID 19995889
- TSHB (thyroid stimulating hormone subunit beta): ExTRI, NTNU curated, Pavlidis2021, SIGNOR, TRRUST; PMID 12385825, 16396960, 17244762, 18594277, 18653622, 19103719, 20838640, 21533184, 9305891
- ADCYAP1 (adenylate cyclase activating polypeptide 1): ExTRI, NTNU curated; PMID 24018543
- HCRTR2 (hypocretin receptor 2): HTRI, Pavlidis2021 (sign from the factor's usual mode); PMID 20156195
- HBA2 (hemoglobin subunit alpha 2): ExTRI, NTNU curated (sign from the factor's usual mode); PMID 16151640
- RCAN1 (regulator of calcineurin 1): GEREDB (sign from the factor's usual mode); PMID 15448146
- FDPS (farnesyl diphosphate synthase): DoRothEA-A; PMID 22951020
- BMP4 (bone morphogenetic protein 4): ExTRI, NTNU curated; PMID 18233958, 22493062
- NFE2 (nuclear factor, erythroid 2): NTNU curated (sign from the factor's usual mode); PMID 16763211
- ICAM4 (intercellular adhesion molecule 4 (Landsteiner-Wiener blood group)): DoRothEA-A; PMID 22951020
- ERVW-1 (endogenous retrovirus group W member 1, envelope): TRRUST; PMID 15888734
- MYC (MYC proto-oncogene, bHLH transcription factor): DoRothEA-A, HTRI, Pavlidis2021; PMID 19522008, 22951020
- ARRDC4 (arrestin domain containing 4): DoRothEA-A; PMID 22951020
- MAFK (MAF bZIP transcription factor K): TFactS
- YBX1 (Y-box binding protein 1): ExTRI, NTNU curated; PMID 12646178
- HMGB1 (high mobility group box 1): DoRothEA-A; PMID 22951020
- RAG1 (recombination activating 1): TFactS
- SULT2A1 (sulfotransferase family 2A member 1): TRRUST (sign from the factor's usual mode); PMID 22865859
- CYP2C19 (cytochrome P450 family 2 subfamily C member 19): ExTRI, GEREDB, NTNU curated, Pavlidis2021; PMID 20206639
- RNASE2 (ribonuclease A family member 2): HTRI, Pavlidis2021; PMID 19279013
- PSD4 (pleckstrin and Sec7 domain containing 4): DoRothEA-A; PMID 22951020
- COP1 (COP1 E3 ubiquitin ligase): ExTRI (sign from the factor's usual mode); PMID 21145502
- GFI1 (growth factor independent 1 transcriptional repressor): ExTRI, NTNU curated (sign from the factor's usual mode); PMID 20516218, 24014243
- TRH (thyrotropin releasing hormone): SIGNOR; PMID 33201916
- GNRHR (gonadotropin releasing hormone receptor): ExTRI, NTNU curated, TFactS; PMID 23211524

Repressed targets (11):
- AZGP1 (alpha-2-glycoprotein 1, zinc-binding): ExTRI, NTNU curated; PMID 19684615
- CYBB (cytochrome b-245 beta chain): DoRothEA-A, GEREDB, HTRI, SIGNOR, TRRUST; PMID 10734088
- EPO (erythropoietin): DoRothEA-A, ExTRI, HTRI, NTNU curated, TFactS, TRRUST; PMID 11169463, 12223449, 16684536, 8677751
- HSD17B1 (hydroxysteroid 17-beta dehydrogenase 1): TFactS
- IL13 (interleukin 13): CytReg, Pavlidis2021; PMID 15229217, 15494506
- PF4 (platelet factor 4): GEREDB; PMID 8288642
- PPARG (peroxisome proliferator activated receptor gamma): DoRothEA-A, ExTRI, HTRI, NTNU curated, SIGNOR, TFactS, TRRUST; PMID 15896659, 18522800, 19772889
- PRG2 (proteoglycan 2, pro eosinophil major basic protein): ExTRI, NTNU curated, TRRUST; PMID 10438731, 9558404
- PTEN (phosphatase and tensin homolog): ExTRI, NTNU curated; PMID 22021428
- SKP2 (S-phase kinase associated protein 2): GEREDB; PMID 12393444
- SMARCA2 (SWI/SNF related BAF chromatin remodeling complex subunit ATPase 2): ExTRI, NTNU curated; PMID 18082132
